Factor-XIa (cpd27052) in ModelSEED biochemistry

Synonyms: a factor XIa; activated factor XI

MetaCyc Factor-XIa

Formed in:
- Factor-XI <=> Factor-XIa (rxn21125, EC 3.4.21.38)
- H2O + Factor-XI <=> Factor-XIa (rxn44365, EC 3.4.21.38)